Coenzyme A biosynthesis in Desulfosudis oleivorans (strain DSM 6200 / JCM 39069 / Hxd3) (Desulfococcus oleovorans)

Class: Cofactor biosynthesis

Sub-pathway: CoA from (R)-pantothenate
Step 1 of 5: Type III pantothenate kinase, gene coaX (Dole_3046), UniProt A8ZZH7, EC 2.7.1.33
  (R)-pantothenate + ATP = (R)-4'-phosphopantothenate + ADP + H(+) [RHEA:16373]
  Cofactors: NH4(+), K(+)
  Location: Cytoplasm
  Evidence for the pathway: by sequence model
Step 4 of 5: Phosphopantetheine adenylyltransferase, gene coaD (Dole_2741), UniProt A8ZXR7, EC 2.7.7.3
  (R)-4'-phosphopantetheine + ATP + H(+) = 3'-dephospho-CoA + diphosphate [RHEA:19801]
  Cofactors: Mg(2+)
  Location: Cytoplasm
  Evidence for the pathway: by sequence model
